# TESK2 (testis associated actin remodelling kinase 2)

Organism: Homo sapiens
Source: Phospho.ELM

Substrates and sites (1):
- CFL1 (cofilin 1): S3 MASGVAVSDGVIK; PMID 11418599
